Pathway figure: TNFR2 supports BCSC growth and development
Paper: Understanding the role of TNFR2 signaling in the tumor microenvironment of breast cancer. Ali Mussa, et al. J Exp Clin Cancer Res. 2024;43(NA). PMC11603874, F7
Text mining of the figure suggests these Homo sapiens genes: EGFR, XIAP, SNAI2, SOX2, TRAF2, STAT3, CCDC88A, CD47, HIF1A, CD44, MYC

Caption: TNFR2 supports BCSC growth and development. Once TNFR2 is activated via Mb-TNF-α or R2TNF, multiple proteins including EGFR, VEGFR2, IL-6/JAK, HER2, and NF-κB are activated. EGFR activation leads to ERK1/2 phosphorylation, inducing MNK, xIAP, and Snai 2. VEGFR2 activation triggers PI3K/Akt activation, stimulating mTORC, which along with IL-6/JAK, HER2, and NF-κB, promotes STAT3 activation. STAT3 induces various oncogenic proteins, including Cycline D1, MYC, surviving, VEGF, MMPs, Bcl-XL, IL-6, IL-10, and TGF-β. IKKα and IKKβ activation promote HIF-1α, OCT4, CCDC88A, and Akt stimulation and the release of NF-κB-p52 to the nucleus and up-regulate TAZ-enhancing CYR61 production. HIF-1α will trigger CD47 and SLUG/Jagged1 or SLUG/CD44, while Akt stimulates the RAS/RAF/MEK/ERK pathway. These proteins lead to Notch, Hedgehog, Wnt, Hippo, SMAD, and PPAR stimulation, promoting BCSC self-renewal, EMT development, angiogenesis, and survival. TNFR2, tumor necrosis receptor type 2; Mb-TNF-α, membrane-bound tumor necrosis factor; TRAF, TNF receptor associated factor; T2bs-C, TRAF2-binding site C; T2bs-N, TRAF2-binding site N; Akt, protein kinase B/serine-threonine kinase; mTOR, mammalian (or mechanistic) target of rapamycin; EGFR, epidermal growth factor receptor; VEGF, vascular endothelial growth factor; VEGFR2, vascular endothelial growth factor receptor 2; EMT, epithelial-mesenchymal; MMPs, matrix metalloproteinases; c-MYC, cellular myelocytomatosis; STAT, signal transducer and activator of transcriptions; IL-6, interleukin 6; IL-10, interleukin 10; TGF-β, transforming-growth factor β; HIF-1α, hypoxia inducible factor 1 alpha; IKKs, IκB kinases; Bcl-2, B cell lymphoma 2; HER2, human epidermal growth factor receptor 2; PI3K, phosphoinositide 3-kinases; ERK, extracellular signal-regulated kinase; MNK, MAPK interacting kinase; PPAR, peroxisome proliferator-activated receptor
